Compound: (3R)-3-Hydroxyoctanoyl-[acyl-carrier protein]
KEGG compound C04620
Also called: (R)-3-Hydroxyoctanoyl-[acyl-carrier protein]

Properties
  Formula: C8H15O2SR

Reactions
  (3R)-3-Hydroxyoctanoyl-[acyl-carrier protein] + NADP+ <=> 3-Oxooctanoyl-[acp] + NADPH + H+ (R04536, EC 1.1.1.100, 2.3.1.85)
  (3R)-3-Hydroxyoctanoyl-[acyl-carrier protein] <=> trans-Oct-2-enoyl-[acp] + H2O (R04537, EC 2.3.1.85, 2.3.1.86)

Pathways
  Fatty acid biosynthesis (map00061)
  Metabolic pathways (map01100)
  Fatty acid metabolism (map01212)

Modules
  Fatty acid biosynthesis, elongation (M00083)

Comment
  Generic compound in reaction hierarchy

Cross-references
  PubChem: 7210
